Pathway figure: Vicious cycle in the lungs of seropositive rheumatoid arthritis patients
Paper: Biological mechanisms of pulmonary inflammation and its association with seropositive rheumatoid arthritis. Peiyue Yang, et al. Front Immunol. 2025;16(NA). PMC12141282, F1

Caption: The vicious cycle in the lungs of seropositive rheumatoid arthritis patients. Inflammation triggers the NF-κB signaling pathway via pathogen-associated molecular pattern (PAMP) or damage-associated molecular pattern (DAMP) receptors, leading to the expression of NLRP3 and IL-1β. NLRP3 proteins assemble into the NLRP3 inflammasome complex, activating caspase-1 to trigger pyroptosis and facilitate the maturation of IL-1β and IL-18, thereby initiating downstream immune responses. The NLRP3-mediated inflammatory response can ultimately promote B cell proliferation and antibody production as well as T cell proliferation, differentiation, and cytokine release. ACPA enhances the expression of NLRP3 and IL-1β. This abnormal activation may create a vicious cycle in the lungs of seropositive RA patients and potentially lead to a cytokine storm
